RNF181
Organism: Homo sapiens
Identifier: Q9P0P0
Protein name: E3 ubiquitin-protein ligase RNF181

Regulation collected from pathway and interaction resources:
ATM (Serine-protein kinase ATM) acts on RNF181 [SPIKE; PMID 17525332]
BIRC6+RPS27A complex activates RNF181 [SIGNOR; PMID 34199813]
BIRC6+UBA52 complex activates RNF181 [SIGNOR; PMID 34199813]
BIRC6+UBB complex activates RNF181 [SIGNOR; PMID 34199813]
BIRC6+UBC complex activates RNF181 [SIGNOR; PMID 34199813]
RPS27A+UBE2A complex activates RNF181 [SIGNOR; PMID 34199813]
RPS27A+UBE2B complex activates RNF181 [SIGNOR; PMID 34199813]
RPS27A+UBE2C complex activates RNF181 [SIGNOR; PMID 34199813]
RPS27A+UBE2D1 complex activates RNF181 [SIGNOR; PMID 34199813]
RPS27A+UBE2D2 complex activates RNF181 [SIGNOR; PMID 34199813]
RPS27A+UBE2D3 complex activates RNF181 [SIGNOR; PMID 34199813]
RPS27A+UBE2D4 complex activates RNF181 [SIGNOR; PMID 34199813]
RPS27A+UBE2E1 complex activates RNF181 [SIGNOR; PMID 34199813]
RPS27A+UBE2E2 complex activates RNF181 [SIGNOR; PMID 34199813]
RPS27A+UBE2E3 complex activates RNF181 [SIGNOR; PMID 34199813]
RPS27A+UBE2G1 complex activates RNF181 [SIGNOR; PMID 34199813]
RPS27A+UBE2G2 complex activates RNF181 [SIGNOR; PMID 34199813]
RPS27A+UBE2H complex activates RNF181 [SIGNOR; PMID 34199813]
RPS27A+UBE2I complex activates RNF181 [SIGNOR; PMID 34199813]
RPS27A+UBE2J1 complex activates RNF181 [SIGNOR; PMID 34199813]
RPS27A+UBE2J2 complex activates RNF181 [SIGNOR; PMID 34199813]
RPS27A+UBE2K complex activates RNF181 [SIGNOR; PMID 34199813]
RPS27A+UBE2L3 complex activates RNF181 [SIGNOR; PMID 34199813]
RPS27A+UBE2L5 complex activates RNF181 [SIGNOR; PMID 34199813]
RPS27A+UBE2L6 complex activates RNF181 [SIGNOR; PMID 34199813]
RPS27A+UBE2M complex activates RNF181 [SIGNOR; PMID 34199813]
RPS27A+UBE2N complex activates RNF181 [SIGNOR; PMID 34199813]
RPS27A+UBE2NL complex activates RNF181 [SIGNOR; PMID 34199813]
RPS27A+UBE2Q1 complex activates RNF181 [SIGNOR; PMID 34199813]
RPS27A+UBE2Q2 complex activates RNF181 [SIGNOR; PMID 34199813]
RPS27A+UBE2R2 complex activates RNF181 [SIGNOR; PMID 34199813]
RPS27A+UBE2S complex activates RNF181 [SIGNOR; PMID 34199813]
RPS27A+UBE2T complex activates RNF181 [SIGNOR; PMID 34199813]
RPS27A+UBE2U complex activates RNF181 [SIGNOR; PMID 34199813]
RPS27A+UBE2V1 complex activates RNF181 [SIGNOR; PMID 34199813]
RPS27A+UBE2V2 complex activates RNF181 [SIGNOR; PMID 34199813]
RPS27A+UBE2W complex activates RNF181 [SIGNOR; PMID 34199813]
RPS27A+UBE2Z complex activates RNF181 [SIGNOR; PMID 34199813]
UBA52+UBE2A complex activates RNF181 [SIGNOR; PMID 34199813]
UBA52+UBE2B complex activates RNF181 [SIGNOR; PMID 34199813]
UBA52+UBE2C complex activates RNF181 [SIGNOR; PMID 34199813]
UBA52+UBE2D1 complex activates RNF181 [SIGNOR; PMID 34199813]
UBA52+UBE2D2 complex activates RNF181 [SIGNOR; PMID 34199813]
UBA52+UBE2D3 complex activates RNF181 [SIGNOR; PMID 34199813]
UBA52+UBE2D4 complex activates RNF181 [SIGNOR; PMID 34199813]
UBA52+UBE2E1 complex activates RNF181 [SIGNOR; PMID 34199813]
UBA52+UBE2E2 complex activates RNF181 [SIGNOR; PMID 34199813]
UBA52+UBE2E3 complex activates RNF181 [SIGNOR; PMID 34199813]
UBA52+UBE2G1 complex activates RNF181 [SIGNOR; PMID 34199813]
UBA52+UBE2G2 complex activates RNF181 [SIGNOR; PMID 34199813]
UBA52+UBE2H complex activates RNF181 [SIGNOR; PMID 34199813]
UBA52+UBE2I complex activates RNF181 [SIGNOR; PMID 34199813]
UBA52+UBE2J1 complex activates RNF181 [SIGNOR; PMID 34199813]
UBA52+UBE2J2 complex activates RNF181 [SIGNOR; PMID 34199813]
UBA52+UBE2K complex activates RNF181 [SIGNOR; PMID 34199813]
UBA52+UBE2L3 complex activates RNF181 [SIGNOR; PMID 34199813]
UBA52+UBE2L5 complex activates RNF181 [SIGNOR; PMID 34199813]
UBA52+UBE2L6 complex activates RNF181 [SIGNOR; PMID 34199813]
UBA52+UBE2M complex activates RNF181 [SIGNOR; PMID 34199813]
UBA52+UBE2N complex activates RNF181 [SIGNOR; PMID 34199813]
UBA52+UBE2NL complex activates RNF181 [SIGNOR; PMID 34199813]
UBA52+UBE2Q1 complex activates RNF181 [SIGNOR; PMID 34199813]
UBA52+UBE2Q2 complex activates RNF181 [SIGNOR; PMID 34199813]
UBA52+UBE2R2 complex activates RNF181 [SIGNOR; PMID 34199813]
UBA52+UBE2S complex activates RNF181 [SIGNOR; PMID 34199813]
UBA52+UBE2T complex activates RNF181 [SIGNOR; PMID 34199813]
UBA52+UBE2U complex activates RNF181 [SIGNOR; PMID 34199813]
UBA52+UBE2V1 complex activates RNF181 [SIGNOR; PMID 34199813]
UBA52+UBE2V2 complex activates RNF181 [SIGNOR; PMID 34199813]
UBA52+UBE2W complex activates RNF181 [SIGNOR; PMID 34199813]
UBA52+UBE2Z complex activates RNF181 [SIGNOR; PMID 34199813]
UBB+UBE2A complex activates RNF181 [SIGNOR; PMID 34199813]
UBB+UBE2B complex activates RNF181 [SIGNOR; PMID 34199813]
UBB+UBE2C complex activates RNF181 [SIGNOR; PMID 34199813]
UBB+UBE2D1 complex activates RNF181 [SIGNOR; PMID 34199813]
UBB+UBE2D2 complex activates RNF181 [SIGNOR; PMID 34199813]
UBB+UBE2D3 complex activates RNF181 [SIGNOR; PMID 34199813]
UBB+UBE2D4 complex activates RNF181 [SIGNOR; PMID 34199813]
UBB+UBE2E1 complex activates RNF181 [SIGNOR; PMID 34199813]
UBB+UBE2E2 complex activates RNF181 [SIGNOR; PMID 34199813]
UBB+UBE2E3 complex activates RNF181 [SIGNOR; PMID 34199813]
UBB+UBE2G1 complex activates RNF181 [SIGNOR; PMID 34199813]
UBB+UBE2G2 complex activates RNF181 [SIGNOR; PMID 34199813]
UBB+UBE2H complex activates RNF181 [SIGNOR; PMID 34199813]
UBB+UBE2I complex activates RNF181 [SIGNOR; PMID 34199813]
UBB+UBE2J1 complex activates RNF181 [SIGNOR; PMID 34199813]
UBB+UBE2J2 complex activates RNF181 [SIGNOR; PMID 34199813]
UBB+UBE2K complex activates RNF181 [SIGNOR; PMID 34199813]
UBB+UBE2L3 complex activates RNF181 [SIGNOR; PMID 34199813]
UBB+UBE2L5 complex activates RNF181 [SIGNOR; PMID 34199813]
UBB+UBE2L6 complex activates RNF181 [SIGNOR; PMID 34199813]
UBB+UBE2M complex activates RNF181 [SIGNOR; PMID 34199813]
UBB+UBE2N complex activates RNF181 [SIGNOR; PMID 34199813]
UBB+UBE2NL complex activates RNF181 [SIGNOR; PMID 34199813]
UBB+UBE2Q1 complex activates RNF181 [SIGNOR; PMID 34199813]
UBB+UBE2Q2 complex activates RNF181 [SIGNOR; PMID 34199813]
UBB+UBE2R2 complex activates RNF181 [SIGNOR; PMID 34199813]
UBB+UBE2S complex activates RNF181 [SIGNOR; PMID 34199813]
UBB+UBE2T complex activates RNF181 [SIGNOR; PMID 34199813]
UBB+UBE2U complex activates RNF181 [SIGNOR; PMID 34199813]
UBB+UBE2V1 complex activates RNF181 [SIGNOR; PMID 34199813]
UBB+UBE2V2 complex activates RNF181 [SIGNOR; PMID 34199813]
UBB+UBE2W complex activates RNF181 [SIGNOR; PMID 34199813]
UBB+UBE2Z complex activates RNF181 [SIGNOR; PMID 34199813]
UBC+UBE2A complex activates RNF181 [SIGNOR; PMID 34199813]
UBC+UBE2B complex activates RNF181 [SIGNOR; PMID 34199813]
UBC+UBE2C complex activates RNF181 [SIGNOR; PMID 34199813]
UBC+UBE2D1 complex activates RNF181 [SIGNOR; PMID 34199813]
UBC+UBE2D2 complex activates RNF181 [SIGNOR; PMID 34199813]
UBC+UBE2D3 complex activates RNF181 [SIGNOR; PMID 34199813]
UBC+UBE2D4 complex activates RNF181 [SIGNOR; PMID 34199813]
UBC+UBE2E1 complex activates RNF181 [SIGNOR; PMID 34199813]
UBC+UBE2E2 complex activates RNF181 [SIGNOR; PMID 34199813]
UBC+UBE2E3 complex activates RNF181 [SIGNOR; PMID 34199813]
UBC+UBE2G1 complex activates RNF181 [SIGNOR; PMID 34199813]
UBC+UBE2G2 complex activates RNF181 [SIGNOR; PMID 34199813]
UBC+UBE2H complex activates RNF181 [SIGNOR; PMID 34199813]
UBC+UBE2I complex activates RNF181 [SIGNOR; PMID 34199813]
UBC+UBE2J1 complex activates RNF181 [SIGNOR; PMID 34199813]
UBC+UBE2J2 complex activates RNF181 [SIGNOR; PMID 34199813]
UBC+UBE2K complex activates RNF181 [SIGNOR; PMID 34199813]
UBC+UBE2L3 complex activates RNF181 [SIGNOR; PMID 34199813]
UBC+UBE2L5 complex activates RNF181 [SIGNOR; PMID 34199813]
UBC+UBE2L6 complex activates RNF181 [SIGNOR; PMID 34199813]
UBC+UBE2M complex activates RNF181 [SIGNOR; PMID 34199813]
UBC+UBE2N complex activates RNF181 [SIGNOR; PMID 34199813]
UBC+UBE2NL complex activates RNF181 [SIGNOR; PMID 34199813]
UBC+UBE2Q1 complex activates RNF181 [SIGNOR; PMID 34199813]
UBC+UBE2Q2 complex activates RNF181 [SIGNOR; PMID 34199813]
UBC+UBE2R2 complex activates RNF181 [SIGNOR; PMID 34199813]
UBC+UBE2S complex activates RNF181 [SIGNOR; PMID 34199813]
UBC+UBE2T complex activates RNF181 [SIGNOR; PMID 34199813]
UBC+UBE2U complex activates RNF181 [SIGNOR; PMID 34199813]
UBC+UBE2V1 complex activates RNF181 [SIGNOR; PMID 34199813]
UBC+UBE2V2 complex activates RNF181 [SIGNOR; PMID 34199813]
UBC+UBE2W complex activates RNF181 [SIGNOR; PMID 34199813]
UBC+UBE2Z complex activates RNF181 [SIGNOR; PMID 34199813]
AR (Androgen receptor) regulates transcription of RNF181 [HTRIdb; PMID 20610535]
Binding partners, no direction known: ITGA2B [HINT, LMPID; PMID 15075326, 18331836, 20034469]; UBE2D1 [HINT, HuRI, IntAct, Lit-BM-17, SPIKE; PMID 18331836, 26711259, 19690564, 32296183]; UBE2D2 [HINT, Lit-BM-17, SPIKE; PMID 26711259, 29643511, 19690564]; UBE2D3 [HINT, Lit-BM-17, SPIKE; PMID 26711259, 19690564]; UBE2D4 [HuRI, IntAct, SPIKE; PMID 19690564, 32296183]; UBE2E1 [HINT, Lit-BM-17, SPIKE; PMID 26711259, 19690564]

Intercellular roles and location: intracellular